Reaction: H2O + 6-Oxo-2-hydroxy-7-(4'-chlorophenyl)-3,8,8-trichloroocta-2E,4E,7E-trienoate <-> 2-(4'-Chlorophenyl)-3,3-dichloropropenoate + 2-Hydroxy-3-chloropenta-2,4-dienoate (SABIO-RK)
Pathways: DDT degradation; Degradation of aromatic compounds; Dioxin degradation; Microbial metabolism in diverse environments
KEGG Reaction: R05363